Organism: Homo sapiens

Steps in order:

Step 1: a straight chain 2,3,4-saturated fatty acid + NAD(P)H + oxygen + H+ → a (R)-2-hydroxy straight chain 2,3,4-saturated fatty acid + NAD(P)+ + H2O
Reaction: NAD(P)H + O2 + H+ + a straight chain 2,3,4-saturated fatty acid -> H2O + a (R)-2-hydroxy straight chain 2,3,4-saturated fatty acid + NAD(P)+
Location: cytosol
Catalysed by: fatty acid 2-hydroxylase (FA2H) (EC 1.-.-.-)
Where:
  a straight chain 2,3,4-saturated fatty acid: any of stearate, palmitate
References, PMID: 15644336, 22517924
Leads to: step 2

Step 2: a (R)-2-hydroxy straight chain 2,3,4-saturated fatty acid + ATP + coenzyme A → a (R)-2-hydroxy straight chain 2,3,4-saturated fatty acyl CoA + AMP + diphosphate
Reaction: ATP + coenzyme A + a (R)-2-hydroxy straight chain 2,3,4-saturated fatty acid -> a (R)-2-hydroxy straight chain 2,3,4-saturated fatty acyl CoA + diphosphate + AMP
Location: cytosol
EC 6.2.1.-
Leads to: step 3

Step 3: a (R)-2-hydroxy straight chain 2,3,4-saturated fatty acyl CoA → a fatty aldehyde + formyl-CoA
Reaction: a (R)-2-hydroxy straight chain 2,3,4-saturated fatty acyl CoA -> a fatty aldehyde + formyl-CoA
Location: cytosol
Catalysed by: 2-HPCL (EC 4.1.-.-)
Where:
  a fatty aldehyde = fatty aldehyde
  2-HPCL = complex of 4 2-HPCL (HACL1)
References, PMID: 15644336, 22517924
Leads to: step 4, step 6

Step 4: a fatty aldehyde + NAD+ + H2O → a straight chain 2,3,4-saturated fatty acid + NADH + 2 H+
Reaction: a fatty aldehyde + NAD+ + H2O -> NADH + 2 H+ + a straight chain 2,3,4-saturated fatty acid
Location: cytosol
Catalysed by: Fatty aldehyde dehydrogenase (ALDH3A2) [membrane] (EC 1.2.1.-)
References, PMID: 15644336, 17510064, 9662422
Leads to: step 5

Step 5: a straight chain 2,3,4-saturated fatty acid + ATP + coenzyme A → a straight chain 2,3,4-saturated fatty acyl CoA + AMP + diphosphate
Reaction: ATP + coenzyme A + a straight chain 2,3,4-saturated fatty acid -> a straight chain 2,3,4-saturated fatty acyl CoA + diphosphate + AMP
Location: cytosol
EC 6.2.1.-
References, PMID: 15644336

Step 6: formyl-CoA + H2O → formate + coenzyme A + H+
Reaction: H2O + formyl-CoA -> coenzyme A + H+ + formate
Location: cytosol
EC 3.1.2.10

Members (3): ALDH3A2, FA2H, HACL1

These steps make up the pathway: fatty acid alpha-oxidation III
HumanCyc (Pathway Commons 12) PWY66-388

General Background The major pathway for fatty acid degradation in organisms ranging from bacteria to humans is fatty acid β-oxidation. However, pathways for fatty acid α-oxidation and ω-oxidation have also been characterized in plants and animals (see MetaCyc pathways under fatty-acid-degradation). A mammalian peroxisomal fatty acid α-oxidation pathway for 2-hydroxylated straight chain (unbranched) fatty acids is shown here (PMID 15644336). A variant of this pathway for β-methyl branched (3-methyl branched) fatty acids is shown in pathway fatty acid alpha-oxidation II (reviewed in (PMID 21683154) and in (PMID 17956236)). 2-Hydroxy fatty acids are found in a subset of mammalian sphingolipids where they are present as the N-acyl chain of ceramide (reviewed in (PMID 20026285)). A fatty acid 2-hydroxylase encoded by gene hs02454 was recently identified as a catalyzing this C-2 hydroxylation. This hydroxylase has also been suggested to catalyze the initial step of straight chain fatty acid α-oxidation. Although the substrate specificity of this fatty acid 2-hydroxylase has not been extensively studied, it has been shown to hydroxylate the straight chain (unbranched) long (or very long) chain fatty acids that are found in mammalian sphingolipids ( (PMID 15337768, 15863841, 15644336, 21708296, 22517924, 20519515) and reviewed in (PMID 17956236, 20026285)). An ortholog of the lyase encoded by gene hs05516 was identified in Caenorhabditis elegans suggesting that this peroxisomal α-oxidation pathway may also be present in invertebrates (PMID 10468558). About This Pathway In the first step of this fatty acid α-oxidation pathway, a straight chain fatty acid is 2-hydroxylated by the product of gene hs02454 which stereospecifically produces the (R)-2-hydroxy enantiomer (PMID 22517924). The subsequent ligase and lyase enzymes can accept both R and S enantiomers of their substrates (PMID 10191284). It is not yet clear whether unsaturated fatty acids are good substrates for the fatty acid 2-hydroxylase (in (PMID 20519515)). The 2-hydroxylated fatty acid is then activated to its coenzyme A (CoA) derivative. The exact acyl CoA synthetase(s) involved remain unclear. Following import into the peroxisome, the peroxisomal lyase encoded by gene hs05516 cleaves the 2-hydroxy-fatty-acyl-CoA to produce a fatty aldehyde that has been shortened by one carbon unit (an n-1 aldehyde) and formyl-coa (PMID 9276483). Further metabolism of the aldehyde proceeds as in pathway fatty acid alpha-oxidation II (PMID 15644336). A peroxisomal aldehyde dehydrogenase reaction oxidizes the aldehyde to its corresponding fatty acid. No gene(s) has yet been identified that encodes this aldehyde dehydrogenase, although ALDH3A2 (FALDH) has been suggested (PMID 9662422, 17510064). Following production of the shortened fatty acid by α-oxidation, it is again activated to its CoA ester. It remains to be established which isoform(s) of ASCL or ACSVL catalyzes this reaction (reviewed in (PMID 21683154)). The shortened fatty acyl-CoA derivative produced in peroxisomes, or a fatty acyl-CoA that was taken up into peroxisomes from the cytosol, then undergoes limited peroxisomal β oxidation (PMID 9469587, 15644336). The products are then shuttled into mitochondria and undergo further rounds of β oxidation by either carnitine-dependent or carnitine-independent routes. These routes are tissue-dependent (reviewed in (PMID 21683154)). The human peroxisomal β oxidation pathway is similar to the plant pathway (see MetaCyc pwy-5136). The various mechanisms of peroxisomal import and export of metabolites involved in this pathway are also under investigation and include the porin encoded by PXMP2, as well as carrier proteins such as that encoded by SLC25A17 (reviewed in (PMID 21683154)).
References, PMID: 15644336